Zymomonas mobilis ZM4 (BioModels BIOMD0000001088): Phenylalanine, tyrosine and tryptophan biosynthesis
Organism: Zymomonas mobilis
21 reactions and 19 genes.
The model assigns no subsystems; reactions are grouped by the KEGG pathway of their KEGG reaction, so a group may be only a fragment of its pathway.

1. shikimate 5-dehydrogenase, EC 1.1.1.25
   NADP+; NADP; Nicotinamide adenine dinucleotide phosphate; beta-Nicotinamide adenine dinucleotide phosphate; TPN; Triphosphopyridine nucleotide; beta-NADP+ + Shikimate; Shikimic acid; 3,4,5-Trihydroxy-1-cyclohexenecarboxylic acid ⇌ NADPH; TPNH; Reduced nicotinamide adenine dinucleotide phosphate + H+;Hydron + 3-Dehydroshikimate  (cytoplasm)
   Genes: Q5NRI9 [ZMO0041]

2. indole-3-glycerol phosphate synthase, EC 4.1.1.48
   H+;Hydron + 1-(2-Carboxyphenylamino)-1-deoxy-D-ribulose 5-phosphate → H2O;Water + CO2; Carbon dioxide + Indoleglycerol phosphate; 1-C-(Indol-3-yl)glycerol 3-phosphate; (3-Indolyl)-glycerol phosphate; C1-(3-Indolyl)-glycerol 3-phosphate; (1S,2R)-1-C-(Indol-3-yl)glycerol 3-phosphate; Indole-3-glycerol phosphate  (cytoplasm)
   Genes: Q5NQ36 [ZMO0545]

3. 3-deoxy-7-phosphoheptulonate synthase, EC 2.5.1.54
   H2O;Water + Phosphoenolpyruvate; Phosphoenolpyruvic acid; PEP + D-Erythrose 4-phosphate → Orthophosphate; Phosphate; Phosphoric acid; Orthophosphoric acid + 2-Dehydro-3-deoxy-D-arabino-heptonate 7-phosphate; 3-Deoxy-D-arabino-hept-2-ulosonate 7-phosphate; 3-Deoxy-arabino-heptulonate 7-phosphate; 3-Deoxy-D-arabino-heptulosonic acid 7-phosphate; DAHP; 2-Dahp  (cytoplasm)
   Genes: Q5NR43 [ZMO0187]

4. 3-phosphoshikimate 1-carboxyvinyltransferase, EC 2.5.1.19
   Phosphoenolpyruvate; Phosphoenolpyruvic acid; PEP + Shikimate 3-phosphate; Shikimate 5-phosphate ⇌ Orthophosphate; Phosphate; Phosphoric acid; Orthophosphoric acid + 5-O-(1-Carboxyvinyl)-3-phosphoshikimate; O5-(1-Carboxyvinyl)-3-phosphoshikimate  (cytoplasm)
   Genes: Q5NLJ0 [ZMO1796]

5. chorismate synthase, EC 4.2.3.5
   5-O-(1-Carboxyvinyl)-3-phosphoshikimate; O5-(1-Carboxyvinyl)-3-phosphoshikimate → Orthophosphate; Phosphate; Phosphoric acid; Orthophosphoric acid + Chorismate; Chorismic acid; (3R,4R)-3-[(1-Carboxyethenyl)oxy]-4-hydroxycyclohexa-1,5-diene-1-carboxylate  (cytoplasm)
   Genes: Q5NLU3 [ZMO1693]

6. anthranilate synthase component I AND II, EC 4.1.3.27
   Ammonia; NH3 + Chorismate; Chorismic acid; (3R,4R)-3-[(1-Carboxyethenyl)oxy]-4-hydroxycyclohexa-1,5-diene-1-carboxylate → H2O;Water + Pyruvate; Pyruvic acid; 2-Oxopropanoate; 2-Oxopropanoic acid; Pyroracemic acid + H+;Hydron + Anthranilate; Anthranilic acid; o-Aminobenzoic acid; Vitamin L1; 2-Aminobenzoate  (cytoplasm)
   Genes: Q5NR29 [ZMO0201] and Q5NQB3 [ZMO0468]

7. 3-dehydroquinate dehydratase II, EC 4.2.1.10
   3-Dehydroquinate; 3-Dehydroquinic acid; 5-Dehydroquinate; 5-Dehydroquinic acid ⇌ H2O;Water + 3-Dehydroshikimate  (cytoplasm)
   Genes: Q5NPJ9 [ZMO0737]

8. tryptophan synthase alpha AND beta chain, EC 4.2.1.20
   L-Serine; L-2-Amino-3-hydroxypropionic acid; L-3-Hydroxy-alanine; Serine + Indoleglycerol phosphate; 1-C-(Indol-3-yl)glycerol 3-phosphate; (3-Indolyl)-glycerol phosphate; C1-(3-Indolyl)-glycerol 3-phosphate; (1S,2R)-1-C-(Indol-3-yl)glycerol 3-phosphate; Indole-3-glycerol phosphate ⇌ H2O;Water + L-Tryptophan; Tryptophan; (S)-alpha-Amino-beta-(3-indolyl)-propionic acid + D-Glyceraldehyde 3-phosphate; (2R)-2-Hydroxy-3-(phosphonooxy)-propanal; Glyceraldehyde 3-phosphate  (cytoplasm)
   Genes: Q5NPZ7 [ZMO0584] and Q5NPZ6 [ZMO0585]

9. prephenate dehydratase, EC 4.2.1.51
   H+;Hydron + Prephenate; Prephenic acid ⇌ H2O;Water + CO2; Carbon dioxide + Phenylpyruvate; Phenylpyruvic acid; alpha-Ketohydrocinnamic acid; keto-Phenylpyruvate; 3-Phenyl-2-oxopropanoate; 2-Oxo-3-phenylpropanoate  (cytoplasm)
   Genes: Q5NLV8 [ZMO1678]

10. aromatic-amino-acid transaminase, EC 2.6.1.57
   2-Oxoglutarate; Oxoglutaric acid; 2-Ketoglutaric acid; alpha-Ketoglutaric acid + L-Phenylalanine; (S)-alpha-Amino-beta-phenylpropionic acid ⇌ L-Glutamate; L-Glutamic acid; L-Glutaminic acid; Glutamate + Phenylpyruvate; Phenylpyruvic acid; alpha-Ketohydrocinnamic acid; keto-Phenylpyruvate; 3-Phenyl-2-oxopropanoate; 2-Oxo-3-phenylpropanoate  (cytoplasm)
   Genes: Q5NNZ9 [ZMO0937]

11. aspartate aminotransferase  or aromatic-amino-acid transaminase, EC 2.6.1.1, 2.6.1.57
   2-Oxoglutarate; Oxoglutaric acid; 2-Ketoglutaric acid; alpha-Ketoglutaric acid + L-Tyrosine; (S)-3-(p-Hydroxyphenyl)alanine; (S)-2-Amino-3-(p-hydroxyphenyl)propionic acid; Tyrosine ⇌ L-Glutamate; L-Glutamic acid; L-Glutaminic acid; Glutamate + 3-(4-Hydroxyphenyl)pyruvate; 4-Hydroxyphenylpyruvate; p-Hydroxyphenylpyruvic acid  (cytoplasm)
   Genes: Q5NQN8 [ZMO0342] or Q5NNZ9 [ZMO0937]

12. tryptophan synthase alpha chain, EC 4.2.1.20
   D-Glyceraldehyde 3-phosphate; (2R)-2-Hydroxy-3-(phosphonooxy)-propanal; Glyceraldehyde 3-phosphate + Indole; 2,3-Benzopyrrole ⇌ Indoleglycerol phosphate; 1-C-(Indol-3-yl)glycerol 3-phosphate; (3-Indolyl)-glycerol phosphate; C1-(3-Indolyl)-glycerol 3-phosphate; (1S,2R)-1-C-(Indol-3-yl)glycerol 3-phosphate; Indole-3-glycerol phosphate  (cytoplasm)
   Genes: Q5NPZ7 [ZMO0584]

13. prephenate dehydratase, EC 4.2.1.51
   H+;Hydron + L-Arogenate; L-Arogenic acid; Pretyrosine → H2O;Water + CO2; Carbon dioxide + L-Phenylalanine; (S)-alpha-Amino-beta-phenylpropionic acid  (cytoplasm)
   Genes: Q5NLV8 [ZMO1678]

14. anthranilate phosphoribosyltransferase, EC 2.4.2.18
   Anthranilate; Anthranilic acid; o-Aminobenzoic acid; Vitamin L1; 2-Aminobenzoate + 5-Phospho-alpha-D-ribose 1-diphosphate; 5-Phosphoribosyl diphosphate; 5-Phosphoribosyl 1-pyrophosphate; PRPP → Diphosphate; Diphosphoric acid; Pyrophosphate; Pyrophosphoric acid; PPi + N-(5-Phospho-D-ribosyl)anthranilate; N-(5-Phospho-beta-D-ribosyl)anthranilate; N-(5-Phosphoribosyl)anthranilic acid  (cytoplasm)
   Genes: Q5NR30 [ZMO0200]

15. phosphoribosylanthranilate isomerase, EC 5.3.1.24
   N-(5-Phospho-D-ribosyl)anthranilate; N-(5-Phospho-beta-D-ribosyl)anthranilate; N-(5-Phosphoribosyl)anthranilic acid → 1-(2-Carboxyphenylamino)-1-deoxy-D-ribulose 5-phosphate  (cytoplasm)
   Genes: Q5NPZ5 [ZMO0586]

16. anthranilate synthase component I AND II, EC 4.1.3.27
   L-Glutamine; L-2-Aminoglutaramic acid + Chorismate; Chorismic acid; (3R,4R)-3-[(1-Carboxyethenyl)oxy]-4-hydroxycyclohexa-1,5-diene-1-carboxylate → Pyruvate; Pyruvic acid; 2-Oxopropanoate; 2-Oxopropanoic acid; Pyroracemic acid + L-Glutamate; L-Glutamic acid; L-Glutaminic acid; Glutamate + H+;Hydron + Anthranilate; Anthranilic acid; o-Aminobenzoic acid; Vitamin L1; 2-Aminobenzoate  (cytoplasm)
   Genes: Q5NR29 [ZMO0201] and Q5NQB3 [ZMO0468]

17. chorismate mutase, EC 5.4.99.5
   Chorismate; Chorismic acid; (3R,4R)-3-[(1-Carboxyethenyl)oxy]-4-hydroxycyclohexa-1,5-diene-1-carboxylate ⇌ Prephenate; Prephenic acid  (cytoplasm)
   Genes: Q5NQ18 [ZMO0563]

18. prephenate dehydrogenase, EC 1.3.1.12
   NAD+; NAD; Nicotinamide adenine dinucleotide; DPN; Diphosphopyridine nucleotide; Nadide; beta-NAD+ + Prephenate; Prephenic acid → NADH; DPNH; Reduced nicotinamide adenine dinucleotide + CO2; Carbon dioxide + 3-(4-Hydroxyphenyl)pyruvate; 4-Hydroxyphenylpyruvate; p-Hydroxyphenylpyruvic acid  (cytoplasm)
   Genes: Q04983 [ZMO0420]

19. 3-dehydroquinate synthase, EC 4.2.3.4
   2-Dehydro-3-deoxy-D-arabino-heptonate 7-phosphate; 3-Deoxy-D-arabino-hept-2-ulosonate 7-phosphate; 3-Deoxy-arabino-heptulonate 7-phosphate; 3-Deoxy-D-arabino-heptulosonic acid 7-phosphate; DAHP; 2-Dahp → Orthophosphate; Phosphate; Phosphoric acid; Orthophosphoric acid + 3-Dehydroquinate; 3-Dehydroquinic acid; 5-Dehydroquinate; 5-Dehydroquinic acid  (cytoplasm)
   Genes: Q5NPY8 [ZMO0593]

20. shikimate kinase, EC 2.7.1.71
   ATP; Adenosine 5'-triphosphate + Shikimate; Shikimic acid; 3,4,5-Trihydroxy-1-cyclohexenecarboxylic acid → ADP; Adenosine 5'-diphosphate + H+;Hydron + Shikimate 3-phosphate; Shikimate 5-phosphate  (cytoplasm)
   Genes: Q5NPY7 [ZMO0594]

21. tryptophan synthase beta chain, EC 4.2.1.20
   L-Serine; L-2-Amino-3-hydroxypropionic acid; L-3-Hydroxy-alanine; Serine + Indole; 2,3-Benzopyrrole → H2O;Water + L-Tryptophan; Tryptophan; (S)-alpha-Amino-beta-(3-indolyl)-propionic acid  (cytoplasm)
   Genes: Q5NPZ6 [ZMO0585]

Genes: Q5NR43, Q5NPY8, Q5NPJ9, Q5NRI9, Q5NPY7, Q5NLJ0, Q5NLU3, Q5NPZ7, Q5NPZ6, Q5NQ36, Q5NPZ5, Q5NR30, Q5NR29, Q5NQB3, Q5NQ18, Q5NLV8, Q5NNZ9, Q5NQN8, Q04983